POLR1E: pathway-derived functional interactions
Reactome functional interaction network. Organism: Homo sapiens.

- POLR1E acts on and is acted on by [activation, catalysis] H3-3A, H3C1, H3C15, H4C1.
- POLR1E is acted on by [activation] CBX3, GSK3B.
- POLR1E is functionally linked, without direction, to [same complex, shared input] BAZ1B, CAVIN1, CCNH, CDK7, DDX21, DEK, EP300, ERCC2, ERCC3, ERCC6, GTF2H1, GTF2H2, GTF2H3, GTF2H4, GTF2H5, KAT2A, KAT2B, MNAT1, MYBBP1A, MYO1C, POLR1A, POLR1B, POLR1C, POLR1D, POLR1F, POLR1G, POLR1H, POLR2E, POLR2F, POLR2H, POLR2K, POLR2L, RRN3, SF3B1, SMARCA5, TAF1A, TAF1B, TAF1C, TAF1D, TBP, TTF1, UBTF.
- POLR1E is functionally linked, without direction, to [shared input] ACTB.